Pyrimidines
Homo sapiens, Comparative Toxicogenomics Database, MeSH D011743

Pyrimidines analog results in decreased activity of protein:
- CSK, CSNK1D, LCK, MAPK11, MAPK14 (PMID 12534346)
- CA1, CA2 (PMID 29283199)

Pyrimidines affects the splicing of mRNA:
- AURKA, CCNA2, CDKN1B, MCL1 (PMID 25281741)

Pyrimidines results in decreased splicing of mRNA:
- BRD2, RIOK3 (PMID 25281741)

Pyrimidines results in decreased activity of protein:
- ACHE (PMID 18585370)

Interactions in context:
- MSH2 protein results in increased susceptibility to Pyrimidines (PMID 15611052)

Effects on cell and tissue processes:
- Pyrimidines results in increased Cajal body organization, in HeLa Cells (PMID 25281741)
- [Hydrogen Peroxide results in increased DNA catabolic process] which results in increased oxidation of Pyrimidines, in Lymphoid Progenitor Cells, Cell Line, Tumor (PMID 34196753)
- [Methyl Methanesulfonate results in increased DNA catabolic process] which results in increased alkylation of Pyrimidines, in Lymphoid Progenitor Cells, Cell Line, Tumor (PMID 34196753)
- [potassium bromate results in increased DNA catabolic process] which results in increased oxidation of Pyrimidines, in Lymphoid Progenitor Cells, Cell Line, Tumor (PMID 34196753)
- 1,2-Dihydroxybenzene-3,5-Disulfonic Acid Disodium Salt inhibits the reaction [[Chlorpyrifos results in increased DNA modification] which results in increased oxidation of Pyrimidines], in Bronchi, Epithelial Cells, Cell Line (PMID 29359425)
- 1,2-Dihydroxybenzene-3,5-Disulfonic Acid Disodium Salt inhibits the reaction [[Glyphosate results in increased DNA modification] which results in increased oxidation of Pyrimidines], in Bronchi, Epithelial Cells, Cell Line (PMID 29359425)
- [2-amino-1-methyl-6-phenylimidazo(4,5-b)pyridine results in increased DNA modification] which results in increased oxidation of Pyrimidines, in Hep G2 Cells (PMID 20583320)
- [2-amino-3,8-dimethylimidazo(4,5-f)quinoxaline results in increased DNA modification] which results in increased oxidation of Pyrimidines, in Hep G2 Cells (PMID 20583320)
- [3,4,8-trimethylimidazo(4,5-f)quinoxalin-2-amine results in increased DNA modification] which results in increased oxidation of Pyrimidines, in Hep G2 Cells (PMID 20583320)
- Acetylcysteine inhibits the reaction [[Chlorpyrifos results in increased DNA modification] which results in increased oxidation of Pyrimidines], in Bronchi, Epithelial Cells, Cell Line (PMID 29359425)
- Acetylcysteine inhibits the reaction [[Glyphosate results in increased DNA modification] which results in increased oxidation of Pyrimidines], in Bronchi, Epithelial Cells, Cell Line (PMID 29359425)
- Catechin inhibits the reaction [[2-amino-1-methyl-6-phenylimidazo(4,5-b)pyridine results in increased DNA modification] which results in increased oxidation of Pyrimidines], in Hep G2 Cells (PMID 20583320)
- [Chlorpyrifos results in increased DNA modification] which results in increased oxidation of Pyrimidines, in Bronchi, Epithelial Cells, Cell Line (PMID 29359425)
- [Chlorpyrifos results in increased DNA modification] which results in increased oxidation of Pyrimidines, in Neural Stem Cells, Cell Line, Tumor (PMID 29359425)
- [Glyphosate results in increased DNA modification] which results in increased oxidation of Pyrimidines, in Bronchi, Epithelial Cells, Cell Line (PMID 29359425)
- [Glyphosate results in increased DNA modification] which results in increased oxidation of Pyrimidines, in Neural Stem Cells, Cell Line, Tumor (PMID 29359425)
- [Pesticides results in increased DNA modification] which results in increased oxidation of Pyrimidines, in Lymphocytes (PMID 29359425)
- Pyrimidines results in increased negative regulation of mitotic cell cycle, in HeLa Cells (PMID 25281741)
